MNXR187077: reaction in the MetaNetX namespace

Reaction: diphosphate (MNXM11) + AMP (MNXM728294) = ATP (MNXM3) + malonate (MNXM730881) + ACP (MNXM740696)
Not balanced or not checked.

The same reaction in each source database:
- ModelSEED rxn46786: ATP + Malonate + ACP = PPi + AMP
